MNXR167238: reaction in the MetaNetX namespace

Reaction: 2 Fe(II)-[cytochrome b5] + heptadecanoyl-CoA + O2 = 2 Fe(III)-[cytochrome b5] + (9Z)-heptadecenoyl-CoA + 2 H2O
Not balanced or not checked.
Compounds:
- Fe(II)-[cytochrome b5] (MNXM1090125; rheaG:10438)
- heptadecanoyl-CoA (MNXM1104779; chebi:74307), C38H64N7O17P3S, charge -4, SMILES CCCCCCCCCCCCCCCCC(=O)SCCNC(=O)CCNC(=O)[C@H](O)C(C)(C)COP(=O)([O-])OP(=O)([O-])OC[C@H]1O[C@@H](N2C=NC3=C2N=CN=C3N)[C@H](O)[C@@H]1OP(=O)([O-])[O-]
- O2 (MNXM735438; chebi:15379), O2, charge 0, SMILES O=O
- Fe(III)-[cytochrome b5] (MNXM1090126; rheaG:10439)
- (9Z)-heptadecenoyl-CoA (MNXM1101929; chebi:74308), C38H62N7O17P3S, charge -4, SMILES CCCCCCC/C=C\CCCCCCCC(=O)SCCNC(=O)CCNC(=O)[C@H](O)C(C)(C)COP(=O)([O-])OP(=O)([O-])OC[C@H]1O[C@@H](N2C=NC3=C2N=CN=C3N)[C@H](O)[C@@H]1OP(=O)([O-])[O-]
- H2O (WATER; mnx:WATER), H2O, charge 0, SMILES [H]O[H]

The same reaction in each source database:
- Rhea 36951: heptadecanoyl-CoA + 2 Fe(II)-[cytochrome b5] + O2 + 2 H(+) = (9Z)-heptadecenoyl-CoA + 2 Fe(III)-[cytochrome b5] + 2 H2O
